EC 2.7.10.2: non-specific protein-tyrosine kinase (BRENDA) (part 10 of 31)

Metals and ions:
- isoform Pyk2 is not a Ca2+-dependent kinase in T cells but instead, increased intracellular Ca2+ induces Pyk2 phosphorylation through production of reactive oxygen species. Ca2+-stimulated Pyk2 phosphorylation is dependent on Src-family kinase activity, even at the Pyk2 autophosphorylation site. Pyk2 phosphorylation in cytotoxic T-lymphocytes is not absolutely Ca2+-dependent but relies on the strength of T-cell receptor stimulation; Homo sapiens [Lysechko 2010]
- no requirement for Fe2+; Escherichia coli K-12 [Lacour 2006]
- not activated by Ca2+, Zn2+ or Bi3+ ions; Homo sapiens [Baldwin 2014]
- the ability of metal cations to interact with Csk correlates with a combination of ionic radius and the coordination number; Homo sapiens [Lin 2005b]
- bicarbonate (required by TK-32 for sperm capacitation activity); Sus scrofa [Tardif 2003]
- Ca2+ (dependent on, PYK2 is involved in Ca2+ mobilization in muscle cells); Mus musculus [Matsui 2007]
- Ca2+ (required by TK-32 for tyrosine phosphorylation and sperm capacitation activities); Sus scrofa [Tardif 2003]
- Cd2+ (can partially substitue Mg2+); eukaryota [Adams 2001]
- Co2+ (can partially substitue Mg2+); eukaryota [Adams 2001]
- Cu2+ (increases tyrosine phosphorylation in vivo, prevented by preincubation with genistein); Oncorhynchus mykiss [Burlando 2003]
- Fe3+ (when Lyn or Hck kinases, which have been stabilised in the inactive state by phosphorylation of the C-terminal regulatory tyrosine, are incubated with Fe3+ ions, a significant enhancement of kinase activity is observed); Homo sapiens [Baldwin 2014]
- Hg2+ (increases tyrosine phosphorylation in vivo, genistein decreases the activating effect); Oncorhynchus mykiss [Burlando 2003]
- K+; Escherichia coli K-12 [Lacour 2006]
- Mg2+; eukaryota, Homo sapiens, Rattus norvegicus, Danio rerio, Saccharomyces cerevisiae, Mus musculus, Escherichia coli K-12 [MacKintosh 1994, Adams Joseph 2003, Lin 2005a, Nore 2003, Nam 2004, Xu 2004, Ruschel 2004, Gao 2004, Backlund 2005, Tsai 2005, Lamant 2003, Lin 2003, Crosby 2003, Mahabeleshwar 2003a, Mahabeleshwar 2003b, Puder 2005, Zhu 2000, Merciris 2003, Lee 2003, Kasprzycka 2006, Kemble 2006, Frenzel 2006, Liu 2006, Tanos 2006, Chong 2006]
- Mg2+; further papers [Lee 2006, Dinh 2007, Pereira 2007, Szigligeti 2006, Nagar 2006, Sirvent 2007, Lemeer 2007, Hantschel 2007, Lacour 2006, Williams 2009, Alvarez 2008]
- Mg2+ (Chk requires about 10 mM Mg2+ for full activity); Homo sapiens [Ayrapetov 2003]
- Mg2+ (Syk requires 20 mM, Fyn and Abl require 10 mM); Homo sapiens [Grossmann 2004]
- Mg2+ (as MgATP-); Rous sarcoma virus [Roskoski 2004]
- Mg2+ (as MgATP2-); Gallus gallus [Roskoski 2004]
- Mg2+ (as MgATP2-, binds to Asp404, physiological cation, can be substituted by Mn2+); Homo sapiens [Roskoski 2004]
- Mg2+ (dependent on, Mg2+ is the physiologic metal ion, other divalent cations are able to support nucleotide binding, but only Mn2+, Co2+, and Cd2+ can substitute Mg2+ in supporting the catalytic activity); eukaryota [Adams 2001]
- Mg2+ (essential, 2 Mg2+ are required, one Mg2+ binds to ATP as MgATP-, the other Mg2+ acts as an essential activator on the enzyme, whose binding is pH-sensitive between pH 6.0 and pH 7.0, M2 binding involves Glu236 and Asp332, binding structure, overview); Homo sapiens [Lin 2005b]
- Mg2+ (preactivation of the enzyme by incubation in the presence of 8.3 mM ATP and 16.6 mM MgCl2); Homo sapiens [Li 2009]
- Mg2+ (required for activity); Mus musculus, Homo sapiens [Pesu 2008]
- Mg2+ (significantly greater activity in the presence of Mn2+ than Mg2+); Arabidopsis thaliana [Horn 1994]
- Mn2+; Gallus gallus, Rous sarcoma virus, Homo sapiens, Danio rerio [Roskoski 2004, Nore 2003, Xu 2004, Ruschel 2004, Backlund 2005, Tsai 2005, Mikkola 2003, Lamant 2003, Mahabeleshwar 2003a, Kasprzycka 2006, Chong 2006, Dinh 2007]
- Mn2+ (Syk requires 5 mM, Fyn requires 10 mM); Homo sapiens [Grossmann 2004]
- Mn2+ (activates, required for interaction between the Src family protein tyrosine kinase and the beta2-integrin macrophage antigen-1); Homo sapiens [Piccardoni 2004]
- Mn2+ (binds to Asp404, can substitute for Mg2+); Homo sapiens [Roskoski 2004]
- Mn2+ (can partially substitue Mg2+); eukaryota [Adams 2001]
- Mn2+ (optimal at 0.5 mM, inhibitory above 1 mM); Homo sapiens [Ayrapetov 2003]
- Mn2+ (significantly greater activity in the presence of Mn2+ than Mg2+); Arabidopsis thaliana [Horn 1994]
- Zn2+; Homo sapiens [Murayama 2008]

Activators (+):
- Abl-SH3 domain is implicated in negative regulation of the Abl kinase by mediating protein-protein interactions. High-affinity SH3 ligands can compete for these interactions and specifically activate the Abl kinase; Homo sapiens [Pisabarro 1998]
- Akt is activated by phosphorylation at Ser473 and at Thr308; Homo sapiens [Gururajan 2007]
- Btk activation is induced by FcgammaR signaling, activation requires binding to phosphatidylinositol 3,4,5-trisphosphate; Mus musculus [Jongstra-Bilen 2008]
- Csk and CHK require conserved hydrophobicity in the SH2-kinase linker for catalytic activity; Homo sapiens [Mikkola 2003]
- Csk is tyrosine autophosphorylated in the activation loop, structure; Homo sapiens [Lin 2003]
- FAK and PYK2 are activated in response to motogenic and mitogenic factors by phosphorylation and autophosphorylation; Mus musculus, Homo sapiens [Angelucci 2007]
- FAK is activated by autophosphorylation at Y397; Rattus norvegicus [Shani 2009]
- ILK activity is rapidly, but transiently, stimulated upon attachment of cells to fibronectin, as well as by insulin, in a phosphoinositide-3-OH kinase-dependent manner. Furthermore, phosphatidylinositol(3,4,5)trisphosphate specifically stimulates the activity of ILK in vitro, and in addition, membrane targeted constitutively active Pi(3)K activates ILK in vivo; Homo sapiens [Delcommenne 1998]
- JAK2 activation loop structure, residues 994-1023, with phosphorylation sites Y1007 and Y1008, JAK2 switches between active and inactive forms involving the switch motif Asp994-Phe2995-Gly996 proximal to the active site, overview; Homo sapiens [Lucet 2006]
- Jak-3 activation requires the serine-rich, membrane-proximal domain of the interleukin-2 receptor beta-chain, but does not require the acidic domain that is required for association and activation of Src family kinases; Mus musculus [Witthuhn 1994]
- PYK2 is phosphorylated for activation involving the vascular endothelial growth factor, overview; Mus musculus [Matsui 2007]
- SFK members are activated by phosphorylation and autophosphorylation; Rattus norvegicus [Shani 2009]
- SH2-Bb and dimerized receptors synergistically promote Jak2 trans-activation in the context of intracellular signaling, SH2-B and receptor dimers constitute a bipolar clamp that stabilizes the active configuration of two Jak2 molecules in the same macro-complex; Homo sapiens [Barua 2009]
- Src is activated by mechanical stretch of beta1 integrin, cell swelling and integrin clustering; Oryctolagus cuniculus [Browe 2003]
- Syk is activated by phosphorylation; Homo sapiens [Shi 2006]
- Tec activation is induced by FcgammaR signaling, activation requires binding to phosphatidylinositol 3,4,5-trisphosphate; Mus musculus [Jongstra-Bilen 2008]
- Tec family tyrosine kinase is activated by tyrosine phosphorylation; Homo sapiens [Nore 2003]
- a treatment of leukemic bone marrow cells with a mixture of interleukin-2, interferon-gamma, and non-specific BRM sheep erythrocytes leads to an increase in enzyme activity; Mus musculus [Law 2003]
- activation loop structure of Src and of Csk, autophosphorylation sites; Homo sapiens [Roskoski 2004]
- activation mechanism, autophosphorylation of Tyr551 causes a 10-fold increase in BTK activity; Homo sapiens [Dinh 2007]
- activation of Lck by prolonged hypoxia leading to increased phosphorylation of Kv1.3 channels; Homo sapiens [Szigligeti 2006]
- all-trans retinoic acid alters PTK activity and rhythm characteristics, period and amplitude of activity oscillations, overview; Homo sapiens [Calvert-Evers 2003]
- autophosphorylation of Y416 leads to the activation of c-Src; Homo sapiens [Sandilands 2008]
- brain-derived neurotrophic factor BDNF induces the association and colocalization of TrkB with the lipid raft-resident protein Fyn, in situ study; Mus musculus, Rattus norvegicus [Pereira 2007]
- c-Abl is regulated also by phosphorylation; Homo sapiens [Sirvent 2008]
- cellular counterpart of the viral v-fms oncogene product, the c-fms product, is the receptor for colony-stimulating factor 1 of macrophages, CSF-1. CSF-1 appeares to activate the serine/threonine kinase; Feline sarcoma virus [Smola 1991]
- constitutive SFK activation is associated with tumorigenesis, Hck and Lyn perform autophosphorylation for activation; Homo sapiens [Chong 2006]
- deoxygenation of SS cells increases Syk and Lyn PTK activities, overview; Homo sapiens [Merciris 2003]
- different activation mechanisms for Jak2; Drosophila melanogaster, Mus musculus, Homo sapiens [Wallace 2006]
- enzyme activity is induced by interleukin-8 in polymorphonuclear cells; Homo sapiens [Piccardoni 2004]
- hypoxia/reoxygenation induces tyrosine phosphorylation of Lck and Lck activity in breast cancer cells and of IkappaBalpha, but not of IkappaBalpha serine phosphorylation, activation is inhibited by emodin and pp2; Homo sapiens [Mahabeleshwar 2003a]
- nerve injury induces the activation of Src family kinases, Lyn is the predominant kinase; Mus musculus, Rattus norvegicus [Tsuda 2008]
- phosphorylation of Etk on Y40 is required for Etk activation; Homo sapiens [Semaan 2008]
- phosphorylation of Tyr397 in Lyn results in activation of the enzyme; Mus musculus [Williams 2009]
- phosphorylation of Tyr418 is responsible for c-Src activation; Homo sapiens [Gianni 2008]
- phosphorylation of Y245 and Y412 leads to the activation of Abl kinase; Homo sapiens [Lin 2008b]
- phosphorylation of the autoactivation tyrosine residue leads to activation of SFK, displacement of the PPII linker from the SH3 domain and the regulatory tyrosine residue from the SH2 domain, activation mechanisms, overview; Homo sapiens [Chong 2005]
- protein kinase activation through an intra-molecular autophosphorylation process; Escherichia coli [Lee 2008a]
- the enzyme is activated by phosphorylation, and also performs autophosphorylation; Homo sapiens [Kemble 2006]
- the enzyme performs self-activation by autophosphorylation at tyrosine residues; Homo sapiens [Kasprzycka 2006]
- the leukemia inhibitory factor LIF and other growth factors are linked to Src family kinase activation; Mus musculus [Meyn 2005]
- tyrosine phosphorylation and association of ZAP-70 with zeta require the presence of src family PTKs; Homo sapiens [Chan 1992]
- alboaggregin-A (Trimeresurus albolabris venom, activates Fyn activity and translocation); Homo sapiens [Crosby 2003]
- AMpYSSV (CBP-based phosphopeptide, activates); Homo sapiens [Lin 2005a]
- angiotensin subtype 1 receptor (AT-1 receptor); Homo sapiens [Sirvent 2008]
- Ca2+ (G-protein coupled receptor PAC1 regulates the tyrosine phosphorylation of isoform PYK2 in NCI-H838 nonsmall cell lung cancer cells. PYK2 phosphorylation is dependent upon Ca2+. The ability of PAC1 to regulate PYK2 is dependent on phospholipase and Src, and partially dependent on proteinkinase C); Homo sapiens [Moody 2012]
- CD45 (transmembrane receptor-like protein tyrosine phosphatase activating the SFK by dephosphorylation of the regulatory tyrosine residue); Homo sapiens [Chong 2005]
- CX3CL1 (i.e. fractalkine, only member of the delta subclass of chemokines, induces Syk activity in cytoskeletal remodeling); Mus musculus [Gevrey 2005]
- CXCL12; Homo sapiens [Montresor 2013]
- cytokine receptors; Drosophila melanogaster, Mus musculus, Homo sapiens [Wallace 2006]
- Epidermal growth factor; Homo sapiens [Jeulin 2008]
- Epidermal growth factor (EGF); Homo sapiens [Sirvent 2008]
- Epidermal growth factor (activates fyn); Homo sapiens [Tang 2007]
- Epidermal growth factor (epidermal growth factor increases levels of tyrosine phosphorylation of Jak2); Homo sapiens [Coaxum 2009]
- epidermal growth factor receptor (the Abl nonreceptor tyrosine kinase is activated by ligand-stimulated EGFR); Homo sapiens [Tanos 2006]
- epithelial growth factor receptor; Homo sapiens [Lin 2008b]
- EPQYEEIPIYL (a src kinase activating peptide, binds to the SH2 domain of the src-kinase and activates it, activation of endogenous src-PTKs does not inhibit Kv1.3 channels in T lymphocytes, overview); Homo sapiens [Szigligeti 2006]
- erythropoietin (activates Fps/Fes tyrosine kinase); Mus musculus [Sangrar 2004]
- H2O2 (increases tyrosine phosphorylation in vivo, genistein decreases the activating effect); Oncorhynchus mykiss [Burlando 2003]
- insulin-like growth factor 1 receptor; Homo sapiens [Lin 2008b]
- interleukin 5 (activates Janus kinases JAK1 and JAK2); Homo sapiens [Lee 2009b]
- interleukin-2 (enzyme activation in leukemic bone marrow cells); Mus musculus [Law 2003]
- lipopolysaccharide; Homo sapiens [Palmer 2008]
- lipopolysaccharide (LPS); Homo sapiens [Anand 2008]
- Lyn kinase (as part of the activation process Lyn phosphorylates Btk in Tyr551, which is subsequently autophosphorylated in Tyr223); Homo sapiens [Perez de Diego 2008]
- lysophosphatidic acid (activates fyn); Homo sapiens [Xu 2007]
- macrophage antigen-1 (i.e. Mac1, a beta2-integrin activates Src PTKs Hck and Lyn, interaction of both requires Mn2+); Homo sapiens [Piccardoni 2004]
- N,N'-ethylnitrosourea (enzyme activation in leukemic bone marrow cells); Mus musculus [Law 2003]
- NGF (rapidly stimulates both Ser and Thr phosphorylation in vivo and autophosphorylation activity in vitro of the B-Raf protein); Homo sapiens [Stephens 1992]
- non-specific BRM sheep erythrocyte (BRM is biological response modifier, treatment leads to a slight enzyme activation in leukemic bone marrow cells); Mus musculus [Law 2003]
- pervanadate (activation of isoform Fer by reactive oxygen species causes increased phosphorylation of RhoGDIalpha, regulator of the small GTPase Rac, and pervanadate treatment further augmented this); Homo sapiens [Fei 2010]
- platelet-derived growth factor (PDGF); Homo sapiens [Sirvent 2008]
- platelet-derived growth factor receptor; Homo sapiens [Lin 2008b]
- prolactin (activates Jak2); Homo sapiens [Rider 2007]
- pseudolaric acid B (pseudolaric acid B, PAB, activates PTK to induce apoptosis); Homo sapiens [Yu 2008]
- reactive oxygen species (activation of isoform Fer by reactive oxygen species causes increased phosphorylation of RhoGDIalpha, regulator of the small GTPase Rac, and pervanadate treatment further augmented this); Homo sapiens [Fei 2010]
- Reelin (extracellular, stimulates disabled-1 adaptor protein Dab1 tyrosine phosphorylation by Src family PTKs, downregulates Dab1 expression in vivo); Mus musculus [Arnaud 2003]
- sphingosylphosphorylcholine (activates fyn); Homo sapiens [Xu 2007]
- Src (activated Src kinase in aggressive breast cancer cell lines can activate c-Abl kinase); Homo sapiens [Lin 2008b]
- stem cell factor SCF (activates Fps/Fes tyrosine kinase); Mus musculus [Sangrar 2004]
- transforming growth factor beta receptor (TGF-beta receptor); Homo sapiens [Sirvent 2008]
- tyrosine growth factor (the enzyme is activated by the tyrosine growth factor and seven transmembrane-spanning receptors); Drosophila melanogaster, Mus musculus, Homo sapiens [Wallace 2006]

References:
[MacKintosh 1994] MacKintosh, C.; MacKintosh, R.W. Inhibitors of protein kinases and phosphatases (1994), Trends Biochem. Sci., 19, 444-448.
[Pisabarro 1998] Pisabarro, M.T.; Serrano, L.; Wilmanns, M. Crystal structure of the abl-SH3 domain complexed with a designed high-affinity peptide ligand: implications for SH3-ligand interactions (1998), J. Mol. Biol., 281, 513-521.
[Smola 1991] Smola, U.; Hennig, D.; Hadwiger-Fangmeier, A.; Schutz, B.; Pfaff, E.; Niemann, H.; Tamura, T. Reassessment of the v-fms sequence: threonine phosphorylation of the COOH-terminal domain (1991), J. Virol., 65, 6181-6187.
[Chan 1992] Chan, A.C.; Iwashima, M.; Turck, C.W.; Weiss, A. ZAP-70: a 70 kd protein-tyrosine kinase that associates with the TCR zeta chain (1992), Cell, 71, 649-662.
[Witthuhn 1994] Witthuhn, B.A.; Silvennoinen, O.; Miura, O.; Lai, K.S.; Cwik, C.; Liu, E.T.; Ihle, J.N. Involvement of the Jak-3 Janus kinase in signalling by interleukins 2 and 4 in lymphoid and myeloid cells (1994), Nature, 370, 153-157.
[Adams Joseph 2003] Adams Joseph, A. Activation loop phosphorylation and catalysis in protein kinases: is there functional evidence for the autoinhibitor model? (2003), Biochemistry, 42, 601-607.
[Adams 2001] Adams, J.A. Kinetic and catalytic mechanisms of protein kinases (2001), Chem. Rev., 101, 2271-2290.
[Delcommenne 1998] Delcommenne, M.; Tan, C.; Gray, V.; Rue, L.; Woodgett, J.; Dedhar, S. Phosphoinositide-3-OH kinase-dependent regulation of glycogen synthase kinase 3 and protein kinase B/AKT by the integrin-linked kinase (1998), Proc. Natl. Acad. Sci. USA, 95, 11211-11216.
[Horn 1994] Horn, M.A.; Walker, J.C. Biochemical properties of the autophosphorylation of RLK5, a receptor-like protein kinase from Arabidopsis thaliana (1994), Biochim. Biophys. Acta, 1208, 65-74.
[Stephens 1992] Stephens, R.M.; Sithanandam, G.; Copeland, T.D.; Kaplan, D.R.; Rapp, U.R.; Morrison, D.K. 95-Kilodalton B-Raf serine/threonine kinase: identification of the protein and its major autophosphorylation site (1992), Mol. Cell. Biol., 12, 3733-3742.
[Roskoski 2004] Roskoski, R.Jr. Src protein-tyrosine kinase structure and regulation (2004), Biochem. Biophys. Res. Commun., 324, 1155-1164.
[Piccardoni 2004] Piccardoni, P.; Manarini, S.; Federico, L.; Bagoly, Z.; Pecce, R.; Martelli, N.; Piccoli, A.; Totani, L.; Cerletti, C.; Evangelista, V. SRC-dependent outside-in signalling is a key step in the process of autoregulation of beta2 integrins in polymorphonuclear cells (2004), Biochem. J., 380, 57-65.
[Lin 2005a] Lin, X.; Ayrapetov, M.K.; Lee, S.; Parang, K.; Sun, G. Probing the communication between the regulatory and catalytic domains of a protein tyrosine kinase, Csk (2005), Biochemistry, 44, 1561-1567.
[Nore 2003] Nore, B.F.; Mattsson, P.T.; Antonsson, P.; Backesjo, C.M.; Westlund, A.; Lennartsson, J.; Hansson, H.; Low, P.; Ronnstrand, L.; Smith, C.I. Identification of phosphorylation sites within the SH3 domains of Tec family tyrosine kinases (2003), Biochim. Biophys. Acta, 1645, 123-132.
[Chong 2005] Chong, Y.P.; Ia, K.K.; Mulhern, T.D.; Cheng, H.C. Endogenous and synthetic inhibitors of the Src-family protein tyrosine kinases (2005), Biochim. Biophys. Acta, 1754, 210-220.
[Tardif 2003] Tardif, S.; Dube, C.; Bailey, J.L. Porcine sperm capacitation and tyrosine kinase activity are dependent on bicarbonate and calcium but protein tyrosine phosphorylation is only associated with calcium (2003), Biol. Reprod., 68, 207-213.
[Nam 2004] Nam, N.H.; Lee, S.; Ye, G.; Sun, G.; Parang, K. ATP-phosphopeptide conjugates as inhibitors of Src tyrosine kinases (2004), Bioorg. Med. Chem., 12, 5753-5766.
[Xu 2004] Xu, J.; Sun, L.; Ghosh, I.; Xu, M.Q. Western blot analysis of Src kinase assays using peptide substrates ligated to a carrier protein (2004), Biotechniques, 36; 976-978, 980-971.
[Lucet 2006] Lucet, I.S.; Fantino, E.; Styles, M.; Bamert, R.; Patel, O.; Broughton, S.E.; Walter, M.; Burns, C.J.; Treutlein, H.; Wilks, A.F.; Rossjohn, J. The structural basis of Janus kinase 2 inhibition by a potent and specific pan-Janus kinase inhibitor (2006), Blood, 107, 176-183.
[Lin 2005b] Lin, X.; Ayrapetov, M.K.; Sun, G. Characterization of the interactions between the active site of a protein tyrosine kinase and a divalent metal activator (2005), BMC Biochem., 6, 25.
[Burlando 2003] Burlando, B.; Magnelli, V.; Panfoli, I.; Berti, E.; Viarengo, A. Ligand-independent tyrosine kinase signalling in RTH 149 trout hepatoma cells: comparison among heavy metals and pro-oxidants (2003), Cell. Physiol. Biochem., 13, 147-154.
[Ruschel 2004] Ruschel, A.; Ullrich, A. Protein tyrosine kinase Syk modulates EGFR signalling in human mammary epithelial cells (2004), Cell. Signal., 16, 1249-1261.
[Gao 2004] Gao, Z.; Lau, C.P.; Wong, T.M.; Li, G.R. Protein tyrosine kinase-dependent modulation of voltage-dependent potassium channels by genistein in rat cardiac ventricular myocytes (2004), Cell. Signal., 16, 333-341.
[Backlund 2005] Backlund, M.; Ingelman-Sundberg, M. Regulation of aryl hydrocarbon receptor signal transduction by protein tyrosine kinases (2005), Cell. Signal., 17, 39-48.
[Tsai 2005] Tsai, W.B.; Zhang, X.; Sharma, D.; Wu, W.; Kinsey, W.H. Role of Yes kinase during early zebrafish development (2005), Dev. Biol., 277, 129-141.
[Sangrar 2004] Sangrar, W.; Gao, Y.; Bates, B.; Zirngibl, R.; Greer, P.A. Activated Fps/Fes tyrosine kinase regulates erythroid differentiation and survival (2004), Exp. Hematol., 32, 935-945.
[Mikkola 2003] Mikkola, E.T.; Bergman, M. Conserved hydrophobicity in the SH2-kinase linker is required for catalytic activity of Csk and CHK (2003), FEBS Lett., 544, 11-14.
[Grossmann 2004] Grossmann, A.H.; Kolibaba, K.S.; Willis, S.G.; Corbin, A.S.; Langdon, W.S.; Deininger, M.W.; Druker, B.J. Catalytic domains of tyrosine kinases determine the phosphorylation sites within c-Cbl (2004), FEBS Lett., 577, 555-562.
[Lamant 2003] Lamant, L.; Gascoyne, R.D.; Duplantier, M.M.; Armstrong, F.; Raghab, A.; Chhanabhai, M.; Rajcan-Separovic, E.; Raghab, J.; Delsol, G.; Espinos, E. Non-muscle myosin heavy chain (MYH9): a new partner fused to ALK in anaplastic large cell lymphoma (2003), Genes Chromosomes Cancer, 37, 427-432.
[Law 2003] Law, S.; Maiti, D.; Palit, A.; Chaudhuri, S. Role of biomodulators and involvement of protein tyrosine kinase on stem cell migration in normal and leukaemic mice (2003), Immunol. Lett., 86, 287-290.
[Lin 2003] Lin, X.; Lee, S.; Sun, G. Functions of the activation loop in Csk protein-tyrosine kinase (2003), J. Biol. Chem., 278, 24072-24077.
[Crosby 2003] Crosby, D.; Poole, A.W. Physical and functional interaction between protein kinase C delta and Fyn tyrosine kinase in human platelets (2003), J. Biol. Chem., 278, 24533-24541.
[Mahabeleshwar 2003a] Mahabeleshwar, G.H.; Kundu, G.C. Tyrosine kinase p56lck regulates cell motility and nuclear factor kappaB-mediated secretion of urokinase type plasminogen activator through tyrosine phosphorylation of IkappaBalpha following hypoxia/reoxygenation (2003), J. Biol. Chem., 278, 52598-52612.
[Mahabeleshwar 2003b] Mahabeleshwar, G.H.; Kundu, G.C. Syk, a protein-tyrosine kinase, suppresses the cell motility and nuclear factor kappa B-mediated secretion of urokinase type plasminogen activator by inhibiting the phosphatidylinositol 3'-kinase activity in breast cancer cells (2003), J. Biol. Chem., 278, 6209-6221.
[Browe 2003] Browe, D.M.; Baumgarten, C.M. Stretch of beta 1 integrin activates an outwardly rectifying chloride current via FAK and Src in rabbit ventricular myocytes (2003), J. Gen. Physiol., 122, 689-702.
[Gevrey 2005] Gevrey, J.C.; Isaac, B.M.; Cox, D. Syk is required for monocyte/macrophage chemotaxis to CX3CL1 (Fractalkine) (2005), J. Immunol., 175, 3737-3745.
[Puder 2005] Puder, C.; Wagner, K.; Vettermann, R.; Hauptmann, R.; Potterat, O. Terphenylquinone inhibitors of the Src protein tyrosine kinase from Stilbella sp (2005), J. Nat. Prod., 68, 323-326.
[Calvert-Evers 2003] Calvert-Evers, J.L.; Hammond, K.D. Temporal variations in protein tyrosine kinase activity in leukaemic cells: response to all-trans retinoic acid (2003), Mol. Cell. Biochem., 245, 23-30.
[Arnaud 2003] Arnaud, L.; Ballif, B.A.; Cooper, J.A. Regulation of protein tyrosine kinase signaling by substrate degradation during brain development (2003), Mol. Cell. Biol., 23, 9293-9302.
[Meyn 2005] Meyn, M.A., 3rd; Schreiner, S.J.; Dumitrescu, T.P.; Nau, G.J.; Smithgall, T.E. Src family kinase activity is required for murine embryonic stem cell growth and differentiation (2005), Mol. Pharmacol., 68, 1320-1330.
[Zhu 2000] Zhu, H.; Klemic, J.F.; Chang, S.; Bertone, P.; Casamayor, A.; Klemic, K.G.; Smith, D.; Gerstein, M.; Reed, M.A.; Snyder, M. Analysis of yeast protein kinases using protein chips (2000), Nat. Genet., 26, 283-289.
[Merciris 2003] Merciris, P.; Claussen, W.J.; Joiner, C.H.; Giraud, F. Regulation of K-Cl cotransport by Syk and Src protein tyrosine kinases in deoxygenated sickle cells (2003), Pflugers Arch., 446, 232-238.
[Lee 2003] Lee, S.; Lin, X.; Nam, N.H.; Parang, K.; Sun, G. Determination of the substrate-docking site of protein tyrosine kinase C-terminal Src kinase (2003), Proc. Natl. Acad. Sci. USA, 100, 14707-14712.
[Ayrapetov 2003] Ayrapetov, M.K.; Lee, S.; Sun, G. Expression, purification, and biochemical characterization of Chk, a soluble protein tyrosine kinase (2003), Protein Expr. Purif., 29, 148-155.
[Kasprzycka 2006] Kasprzycka, M.; Majewski, M.; Wang, Z.J.; Ptasznik, A.; Wysocka, M.; Zhang, Q.; Marzec, M.; Gimotty, P.; Crompton, M.R.; Wasik, M.A. Expression and oncogenic role of Brk (PTK6/Sik) protein tyrosine kinase in lymphocytes (2006), Am. J. Pathol., 168, 1631-1641.
[Kemble 2006] Kemble, D.J.; Wang, Y.H.; Sun, G. Bacterial expression and characterization of catalytic loop mutants of SRC protein tyrosine kinase (2006), Biochemistry, 45, 14749-14754.
[Shi 2006] Shi, Y.; Tohyama, Y.; Kadono, T.; He, J.; Shahjahan Miah, S.M.; Hazama, R.; Tanaka, C.; Tohyama, K.; Yamamura, H. Protein-tyrosine kinase Syk is required for pathogen engulfment in complement-mediated phagocytosis (2006), Blood, 107, 4554-4562.
[Wallace 2006] Wallace, T.A.; Sayeski, P.P. Jak2 tyrosine kinase: a mediator of both housekeeping and ligand-dependent gene expression? (2006), Cell Biochem. Biophys., 44, 213-222.
[Tang 2007] Tang, X.; Feng, Y.; Ye, K. Src-family tyrosine kinase fyn phosphorylates phosphatidylinositol 3-kinase enhancer-activating Akt, preventing its apoptotic cleavage and promoting cell survival (2007), Cell Death Differ., 14, 368-377.
[Matsui 2007] Matsui, A.; Okigaki, M.; Amano, K.; Adachi, Y.; Jin, D.; Takai, S.; Yamashita, T.; Kawashima, S.; Kurihara, T.; Miyazaki, M.; Tateishi, K.; Matsunaga, S.; Katsume, A.; Honshou, S.; Takahashi, T.; Matoba, S.; Kusaba, T.; Tatsumi, T.; Matsubara, H. Central role of calcium-dependent tyrosine kinase PYK2 in endothelial nitric oxide synthase-mediated angiogenic response and vascular function (2007), Circulation, 116, 1041-1051.
[Angelucci 2007] Angelucci, A.; Bologna, M. Targeting vascular cell migration as a strategy for blocking angiogenesis: the central role of focal adhesion protein tyrosine kinase family (2007), Curr. Pharm. Des., 13, 2129-2145.
[Frenzel 2006] Frenzel, K.; Wallace, T.A.; McDoom, I.; Xiao, H.D.; Capecchi, M.R.; Bernstein, K.E.; Sayeski, P.P. A functional Jak2 tyrosine kinase domain is essential for mouse development (2006), Exp. Cell Res., 312, 2735-2744.
[Xu 2007] Xu, D.; Kishi, H.; Kawamichi, H.; Kajiya, K.; Takada, Y.; Kobayashi, S. Involvement of Fyn tyrosine kinase in actin stress fiber formation in fibroblasts (2007), FEBS Lett., 581, 5227-5233.
[Liu 2006] Liu, H.; Nakazawa, T.; Tezuka, T.; Yamamoto, T. Physical and functional interaction of Fyn tyrosine kinase with a brain-enriched Rho GTPase-activating protein TCGAP (2006), J. Biol. Chem., 281, 23611-23619.
[Tanos 2006] Tanos, B.; Pendergast, A.M. Abl tyrosine kinase regulates endocytosis of the epidermal growth factor receptor (2006), J. Biol. Chem., 281, 32714-32723.
[Chong 2006] Chong, Y.P.; Chan, A.S.; Chan, K.C.; Williamson, N.A.; Lerner, E.C.; Smithgall, T.E.; Bjorge, J.D.; Fujita, D.J.; Purcell, A.W.; Scholz, G.; Mulhern, T.D.; Cheng, H.C. C-terminal Src kinase-homologous kinase (CHK), a unique inhibitor inactivating multiple active conformations of Src family tyrosine kinases (2006), J. Biol. Chem., 281, 32988-32999.
[Lee 2006] Lee, S.; Ayrapetov, M.K.; Kemble, D.J.; Parang, K.; Sun, G. Docking-based substrate recognition by the catalytic domain of a protein tyrosine kinase, C-terminal Src kinase (Csk) (2006), J. Biol. Chem., 281, 8183-8189.
[Rider 2007] Rider, L.; Shatrova, A.; Feener, E.P.; Webb, L.; Diakonova, M. JAK2 tyrosine kinase phosphorylates PAK1 and regulates PAK1 activity and functions (2007), J. Biol. Chem., 282, 30985-30996.
[Dinh 2007] Dinh, M.; Grunberger, D.; Ho, H.; Tsing, S.Y.; Shaw, D.; Lee, S.; Barnett, J.; Hill, R.J.; Swinney, D.C.; Bradshaw, J.M. Activation mechanism and steady state kinetics of Brutons tyrosine kinase (2007), J. Biol. Chem., 282, 8768-8776.
[Gururajan 2007] Gururajan, M.; Dasu, T.; Shahidain, S.; Jennings, C.D.; Robertson, D.A.; Rangnekar, V.M.; Bondada, S. Spleen tyrosine kinase (Syk), a novel target of curcumin, is required for B lymphoma growth (2007), J. Immunol., 178, 111-121.
[Pereira 2007] Pereira, D.B.; Chao, M.V. The tyrosine kinase Fyn determines the localization of TrkB receptors in lipid rafts (2007), J. Neurosci., 27, 4859-4869.
[Szigligeti 2006] Szigligeti, P.; Neumeier, L.; Duke, E.; Chougnet, C.; Takimoto, K.; Lee, S.M.; Filipovich, A.H.; Conforti, L. Signalling during hypoxia in human T lymphocytes - critical role of the src protein tyrosine kinase p56Lck in the O2 sensitivity of Kv1.3 channels (2006), J. Physiol., 573, 357-370.
[Nagar 2006] Nagar, B.; Hantschel, O.; Seeliger, M.; Davies, J.M.; Weis, W.I.; Superti-Furga, G.; Kuriyan, J. Organization of the SH3-SH2 unit in active and inactive forms of the c-Abl tyrosine kinase (2006), Mol. Cell, 21, 787-798.
[Sirvent 2007] Sirvent, A.; Boureux, A.; Simon, V.; Leroy, C.; Roche, S. The tyrosine kinase Abl is required for Src-transforming activity in mouse fibroblasts and human breast cancer cells (2007), Oncogene, 26, 7313-7323.
[Lemeer 2007] Lemeer, S.; Jopling, C.; Naji, F.; Ruijtenbeek, R.; Slijper, M.; Heck, A.J.; den Hertog, J. Protein-tyrosine kinase activity profiling in knock down zebrafish embryos (2007), PLoS ONE, 7, 581.
[Hantschel 2007] Hantschel, O.; Rix, U.; Schmidt, U.; Buerckstuemmer, T.; Kneidinger, M.; Schuetze, G.; Colinge, J.; Bennett, K.L.; Ellmeier, W.; Valent, P.; Superti-Furga, G. The Btk tyrosine kinase is a major target of the Bcr-Abl inhibitor dasatinib (2007), Proc. Natl. Acad. Sci. USA, 104, 13283-13288.
[Lacour 2006] Lacour, S.; Doublet, P.; Obadia, B.; Cozzone, A.J.; Grangeasse, C. A novel role for protein-tyrosine kinase Etk from Escherichia coli K-12 related to polymyxin resistance (2006), Res. Microbiol., 157, 637-641.
[Yu 2008] Yu, J.H.; Wang, H.J.; Li, X.R.; Tashiro, S.; Onodera, S.; Ikejima, T. Protein tyrosine kinase, JNK, and ERK involvement in pseudolaric acid B-induced apoptosis of human breast cancer MCF-7 cells (2008), Acta Pharmacol. Sin., 29, 1069-1076.
[Jeulin 2008] Jeulin, C.; Seltzer, V.; Bailbe, D.; Andreau, K.; Marano, F. EGF mediates calcium-activated chloride channel activation in the human bronchial epithelial cell line 16HBE14o-: involvement of tyrosine kinase p60c-src (2008), Am. J. Physiol. Lung Cell Mol. Physiol., 295, L489-L496.
[Li 2009] Li, M.; Luraghi, P.; Amour, A.; Qian, X.D.; Carter, P.S.; Clark, C.J.; Deakin, A.; Denyer, J.; Hobbs, C.I.; Surby, M.; Patel, V.K.; Schaefer, E.M. Kinetic assay for characterization of spleen tyrosine kinase activity and inhibition with recombinant kinase and crude cell lysates (2009), Anal. Biochem., 384, 56-67.
[Murayama 2008] Murayama, K.; Kato-Murayama, M.; Mishima, C.; Akasaka, R.; Shirouzu, M.; Fukui, Y.; Yokoyama, S. Crystal structure of the Brutons tyrosine kinase PH domain with phosphatidylinositol (2008), Biochem. Biophys. Res. Commun., 377, 23-28.
[Sirvent 2008] Sirvent, A.; Benistant, C.; Roche, S. Cytoplasmic signalling by the c-Abl tyrosine kinase in normal and cancer cells (2008), Biol. Cell., 100, 617-631.
[Palmer 2008] Palmer, C.D.; Mutch, B.E.; Workman, S.; McDaid, J.P.; Horwood, N.J.; Foxwell, B.M. Bmx tyrosine kinase regulates TLR4-induced IL-6 production in human macrophages independently of p38 MAPK and NFkappaB activity (2008), Blood, 111, 1781-1788.
[Perez de Diego 2008] Perez de Diego, R.; Lopez-Granados, E.; Rivera, J.; Ferreira, A.; Fontan, G.; Bravo, J.; Garcia Rodriguez, M.C.; Bolland, S. Naturally occurring Brutons tyrosine kinase mutations have no dominant negative effect in an X-linked agammaglobulinaemia cellular model (2008), Clin. Exp. Immunol., 152, 33-38.
[Lee 2008a] Lee, D.C.; Zheng, J.; She, Y.M.; Jia, Z. Structure of Escherichia coli tyrosine kinase Etk reveals a novel activation mechanism (2008), EMBO J., 27, 1758-1766.
[Tsuda 2008] Tsuda, M.; Tozaki-Saitoh, H.; Masuda, T.; Toyomitsu, E.; Tezuka, T.; Yamamoto, T.; Inoue, K. Lyn tyrosine kinase is required for P2X(4) receptor upregulation and neuropathic pain after peripheral nerve injury (2008), Glia, 56, 50-58.
[Williams 2009] Williams, N.K.; Lucet, I.S.; Klinken, S.P.; Ingley, E.; Rossjohn, J. Crystal structures of the Lyn protein tyrosine kinase domain in its apo- and inhibitor-bound state (2009), J. Biol. Chem., 284, 284-291.
[Alvarez 2008] Alvarez, S.E.; Seguin, L.R.; Villarreal, R.S.; Nahmias, C.; Ciuffo, G.M. Involvement of c-Src tyrosine kinase in SHP-1 phosphatase activation by Ang II AT2 receptors in rat fetal tissues (2008), J. Cell. Biochem., 105, 703-711.
[Semaan 2008] Semaan, N.; Alsaleh, G.; Gottenberg, J.E.; Wachsmann, D.; Sibilia, J. Etk/BMX, a Btk family tyrosine kinase, and Mal contribute to the cross-talk between MyD88 and FAK pathways (2008), J. Immunol., 180, 3485-3491.
[Anand 2008] Anand, A.R.; Cucchiarini, M.; Terwilliger, E.F.; Ganju, R.K. The tyrosine kinase Pyk2 mediates lipopolysaccharide-induced IL-8 expression in human endothelial cells (2008), J. Immunol., 180, 5636-5644.
[Jongstra-Bilen 2008] Jongstra-Bilen, J.; Puig Cano, A.; Hasija, M.; Xiao, H.; Smith, C.I.; Cybulsky, M.I. Dual functions of Brutons tyrosine kinase and Tec kinase during Fcgamma receptor-induced signaling and phagocytosis (2008), J. Immunol., 181, 288-298.
[Shani 2009] Shani, V.; Bromberg, Y.; Sperling, O.; Zoref-Shani, E. Involvement of Src Tyrosine Kinases (SFKs) and of Focal Adhesion Kinase (FAK) in the injurious mechanism in rat primary neuronal cultures exposed to chemical ischemia (2009), J. Mol. Neurosci., 37, 50-59.
[Gianni 2008] Gianni, D.; Bohl, B.; Courtneidge, S.A.; Bokoch, G.M. The involvement of the tyrosine kinase c-Src in the regulation of reactive oxygen species generation mediated by NADPH oxidase-1 (2008), Mol. Biol. Cell, 19, 2984-2994.
[Lin 2008b] Lin, J.; Arlinghaus, R. Activated c-Abl tyrosine kinase in malignant solid tumors (2008), Oncogene, 27, 4385-4391.
[Sandilands 2008] Sandilands, E.; Frame, M.C. Endosomal trafficking of Src tyrosine kinase (2008), Trends Cell Biol., 18, 322-329.
[Coaxum 2009] Coaxum, S.D.; Garnovskaya, M.N.; Gooz, M.; Baldys, A.; Raymond, J.R. Epidermal growth factor activates Na(+/)H(+) exchanger in podocytes through a mechanism that involves Janus kinase and calmodulin (2009), Biochim. Biophys. Acta, 1793, 1174-1181.
[Pesu 2008] Pesu, M.; Laurence, A.; Kishore, N.; Zwillich, S.H.; Chan, G.; O‘Shea, J.J. Therapeutic targeting of Janus kinases (2008), Immunol. Rev., 223, 132-142.
[Lee 2009b] Lee, W.H.; Liu, F.H.; Lin, J.Y.; Huang, S.Y.; Lin, H.; Liao, W.J.; Huang, H.M. JAK pathway induction of c-Myc critical to IL-5 stimulation of cell proliferation and inhibition of apoptosis (2009), J. Cell. Biochem., 106, 929-936.
[Barua 2009] Barua, D.; Faeder, J.R.; Haugh, J.M. A bipolar clamp mechanism for activation of Jak-family protein tyrosine kinases (2009), PLoS Comput. Biol., 5, e1000364.
[Fei 2010] Fei, F.; Kweon, S.; Haataja, L.; De Sepulveda, P.; Groffen, J.; Heisterkamp, N. The Fer tyrosine kinase regulates interactions of Rho GDP-dissociation inhibitor alpha with the small GTPase Rac (2010), BMC Biochem., 11, 48.
[Lysechko 2010] Lysechko, T.L.; Cheung, S.M.; Ostergaard, H.L. Regulation of the tyrosine kinase Pyk2 by calcium is through production of reactive oxygen species in cytotoxic T lymphocytes (2010), J. Biol. Chem., 285, 31174-31184.
[Moody 2012] Moody, T.W.; Di Florio, A.; Jensen, R.T. PYK-2 is tyrosine phosphorylated after activation of pituitary adenylate cyclase activating polypeptide receptors in lung cancer cells (2012), J. Mol. Neurosci., 48, 660-666.
[Baldwin 2014] Baldwin, G.S.; Lio, D.S.; Ferrand, A.; Catimel, B.; Shehan, B.P.; Norton, R.S.; Cheng, H.C. Activation of Src family tyrosine kinases by ferric ions (2014), Biochim. Biophys. Acta, 1844, 487-496.
[Montresor 2013] Montresor, A.; Bolomini-Vittori, M.; Toffali, L.; Rossi, B.; Constantin, G.; Laudanna, C. JAK tyrosine kinases promote hierarchical activation of Rho and Rap modules of integrin activation (2013), J. Cell Biol., 203, 1003-1019.